ModelSEED biochemistry: EC 3.4.23

24 reactions.

H2O + Caseins <=> 2 Peptides
  chymosin, rxn18139; EC 3.4.23.4; MetaCyc 3.4.23.4-RXN; also called rennin (but this should be avoided since it leads to confusion with renin); not balanced as written (MI:C:-4/H:-7/N:-2/O:-4/R:-2|CI:-1)
Angiotensinogens <=> Angiotensin I + Cleaved-Angiotensinogen
  renin, rxn18132; EC 3.4.23.15; MetaCyc 3.4.23.15-RXN; also called angiotensin-forming enzyme; angiotensinogenase; not balanced as written (CPDFORMERROR)
H2O + Angiotensinogens <=> Angiotensin I + Cleaved-Angiotensinogen
  unnamed reaction, rxn43177; EC 3.4.23.15; MetaCyc 3.4.23.15-RXN; not balanced as written (CPDFORMERROR)
H2O + prohormone <=> Hormones
  prohormone converting enzyme, rxn18133; EC 3.4.23.17; MetaCyc 3.4.23.17-RXN; also called PCE; pro-opiomelanocortin converting enzyme; pro-opiomelanocortin-converting enzyme; proopiomelanocortin proteinase; not balanced as written (CPDFORMERROR)
H2O + prohormone <=> 2 Peptides-holder
  unnamed reaction, rxn40805; EC 3.4.23.17; MetaCyc 3.4.23.17-RXN; not balanced as written (CPDFORMERROR)
H2O + alpha-Factor <=> 2 Peptides
  barrierpepsin, rxn18135; EC 3.4.23.35; MetaCyc 3.4.23.35-RXN; also called Bar proteinase; barrier proteinase; not balanced as written (CPDFORMERROR)
H2O + alpha-Factor <=> 2 Peptides-holder
  unnamed reaction, rxn45890; EC 3.4.23.35; MetaCyc 3.4.23.35-RXN; not balanced as written (CPDFORMERROR)
H2O + Prolipoproteins <=> Lipoproteins + cleaved-lipoprotein-signal-peptide
  signal peptidase II, rxn18136; EC 3.4.23.36; MetaCyc 3.4.23.36-RXN; also called leader peptidase II; premurein leader proteinase; premurein-leader peptidase; prolipoprotein signal peptidase; not balanced as written (CPDFORMERROR)
H2O + Prolipoproteins <=> Lipoproteins + cleaved-lipoprotein-signal-peptide
  signal peptidase II, rxn18137; EC 3.4.23.36; MetaCyc 3.4.23.36-RXN; also called leader peptidase II; premurein leader proteinase; premurein-leader peptidase; prolipoprotein signal peptidase; not balanced as written (CPDFORMERROR); obsolete duplicate of rxn18136
H2O + a [prolipoprotein]-S-1,2-diacyl-sn-glyceryl-L-cysteine <=> Diacylglycerol-Prolipoproteins + Lipoprotein-signal-peptide
  unnamed reaction, rxn47893; EC 3.4.23.36; MetaCyc RXN-17362; not balanced as written (CPDFORMERROR)
H2O + Hemoglobins <=> Fe-protoporphyrin IX + Globin-Fragments
  unnamed reaction, rxn44510; EC 3.4.23.38; MetaCyc 3.4.23.38-RXN; not balanced as written (CPDFORMERROR)
Hemoglobins <=> Fe-protoporphyrin IX + Globin-Fragments
  aspartic hemoglobinase II, rxn18138; EC 3.4.23.39; MetaCyc 3.4.23.38-RXN, 3.4.23.39-RXN; also called PFAPD; plasmepsin II; not balanced as written (CPDFORMERROR)
H2O + Hemoglobins <=> Fe-protoporphyrin IX + 2 Globin-Fragments
  unnamed reaction, rxn42459; EC 3.4.23.39; MetaCyc 3.4.23.39-RXN; not balanced as written (CPDFORMERROR)
type-IV-prepillin <=> Cleaved-Type-IV-Prepillins + Peptides
  prepilin peptidase, rxn18140; EC 3.4.23.43; MetaCyc 3.4.23.43-RXN; not balanced as written (MI:C:-2/H:-2/N:-1/O:-1)
type-IV-prepillin <=> Cleaved-Type-IV-Prepillins + Peptides
  prepilin peptidase, rxn18141; EC 3.4.23.43; MetaCyc 3.4.23.43-RXN; not balanced as written (MI:C:-2/H:-2/N:-1/O:-1); obsolete duplicate of rxn18140
H2O + type-IV-prepillin <=> Cleaved-Type-IV-Prepillins + Peptides-holder
  unnamed reaction, rxn48305; EC 3.4.23.43; MetaCyc 3.4.23.43-RXN; not balanced as written (MI:H:-1/R:1)
Beta-amyloid-precursor-proteins <=> Beta-cleaved-C-terminal-APP-Peptide + Beta-cleaved-soluble-APP
  ASP1, rxn22057; EC 3.4.23.45; MetaCyc RXN-11697, RXN-11701; also called Down region aspartic protease; beta-secretase; beta-site Alzheimer's amyloid precursor protein cleaving enzyme 2 (BACE2); memapsin 1; not balanced as written (CPDFORMERROR)
H2O + Beta-amyloid-precursor-proteins <=> Beta-cleaved-C-terminal-APP-Peptide + Beta-cleaved-soluble-APP
  unnamed reaction, rxn47683; EC 3.4.23.45, 3.4.23.46; MetaCyc RXN-11697, RXN-11701; not balanced as written (CPDFORMERROR)
Glu-plasminogens <=> Peptides + Plasmins
  plasminogen activator Pla, rxn18142; EC 3.4.23.48; MetaCyc 3.4.23.48-RXN; not balanced as written (CPDFORMERROR)
H2O + Glu-plasminogens <=> Plasmins + Peptides-holder
  unnamed reaction, rxn43201; EC 3.4.23.48; MetaCyc 3.4.23.48-RXN; not balanced as written (CPDFORMERROR)
SQNYPIVQ-Cleavage-Sites <=> Mature-P17-Matrix + P24-Capsid-Proteins
  HERV K10 endopeptidase, rxn21434; EC 3.4.23.50; MetaCyc RXN-11145; also called HERV K10 retropepsin; HERV-K PR; HERV-K protease; HERV-K113 protease; not balanced as written (CPDFORMERROR)
H2O + SQNYPIVQ-Cleavage-Sites <=> Mature-P17-Matrix + P24-Capsid-Proteins
  unnamed reaction, rxn41722; EC 3.4.23.50; MetaCyc RXN-11145; not balanced as written (CPDFORMERROR)
H2O + a-precursor-of-large-subunit-of-hydrogen <=> C-terminal-32-aminoacid-Peptides + Precursor-of-hydrogenase-3
  HycE processing protein, rxn26047; EC 3.4.23.51; MetaCyc RXN0-3364; also called HycI; HycI peptidase; not balanced as written (CPDFORMERROR)
H2O + Archaeal-Preflagellins <=> Archaeal-Flagellins + Leader-Sequences
  preflagellin peptidase, rxn23049; EC 3.4.23.52; MetaCyc RXN-12619; also called FlaK; not balanced as written (CPDFORMERROR)